Reaction: UDPglucose + 4-Coumarate <-> UDP + 4-O-beta-D-Glucosyl-4-hydroxycinnamate (SABIO-RK)
KEGG Reaction: R02951